alpha-D-Galf-(1->4)-alpha-D-Gal-(1->3)-beta-D-ManNAc-(1->6)-beta-D-Galf-(1->3)-alpha-D-GlcNAc-PP-Und (cpd47306) in ModelSEED biochemistry

formula C89H146N2O32P2, charge -2, mass 1818.074; SMILES CC(=O)N[C@@H]1[C@H](OC[C@@H](O)[C@@H]2O[C@@H](O[C@H]3[C@H](O)[C@@H](CO)O[C@H](OP(=O)([O-])OP(=O)([O-])OC/C=C(/C)CC/C=C(/C)CC/C=C(/C)CC/C=C(/C)CC/C=C(/C)CC/C=C(/C)CC/C=C(/C)CC/C=C(/C)CC/C=C(\C)CC/C=C(\C)CCC=C(C)C)[C@@H]3NC(C)=O)[C@H](O)[C@H]2O)O[C@H](CO)[C@@H](O)[C@@H]1O[C@H]1O[C@H](CO)[C@H](O[C@H]2O[C@@H]([C@H](O)CO)[C@H](O)[C@H]2O)[C@H](O)[C@H]1O; InChIKey KBYMMTCHYJQPDY-QIZSETINSA-L

Synonyms: alpha-D-galactofuranosylf-(1->4)-alpha-D-galactopyranosyl-(1->3)-N-acetyl-beta-D-mannosaminyl-(1->6)-beta-D-galactofuranosyl-(1->3)-N-acetyl-alpha-D-glucosaminyl-diphospho-ditrans,octacis-undecaprenol

MetaCyc CPD-24040

Formed in:
- UDP-D-galacto-1,4-furanose + alpha-D-Gal-(1->3)-beta-D-ManNAc-(1->6)-beta-D-Galf-(1->3)-alpha-D-GlcNAc-PP-Und <=> UDP + H+ + alpha-D-Galf-(1->4)-alpha-D-Gal-(1->3)-beta-D-ManNAc-(1->6)-beta-D-Galf-(1->3)-alpha-D-GlcNAc-PP-Und (rxn58278)
- H+ [outside] + alpha-D-Galf-(1->4)-alpha-D-Gal-(1->3)-beta-D-ManNAc-(1->6)-beta-D-Galf-(1->3)-alpha-D-GlcNAc-PP-Und [inside] <=> H+ [inside] + alpha-D-Galf-(1->4)-alpha-D-Gal-(1->3)-beta-D-ManNAc-(1->6)-beta-D-Galf-(1->3)-alpha-D-GlcNAc-PP-Und [outside] (rxn59259)
Consumed in:
- 2 alpha-D-Galf-(1->4)-alpha-D-Gal-(1->3)-beta-D-ManNAc-(1->6)-beta-D-Galf-(1->3)-alpha-D-GlcNAc-PP-Und <=> H+ + Bactoprenyl diphosphate + Escherichia coli serotype O:85 O antigen (rxn57234)
- Acetyl-CoA + alpha-D-Galf-(1->4)-alpha-D-Gal-(1->3)-beta-D-ManNAc-(1->6)-beta-D-Galf-(1->3)-alpha-D-GlcNAc-PP-Und <=> CoA + alpha-D-Galf-(1->4)-alpha-D-Gal-(1->3)-beta-D-ManNAc-(1->6)-2-O-acetyl-beta-D-Galf-(1->3)-alpha-D-GlcNAc-PP-Und (rxn60185)